Left side:
- (E)-4-oxonon-2-en-1-ol: CHEBI:142624; formula C9H16O2, charge 0; SMILES CCCCCC(=O)/C=C/CO
- NADP(+) [NADP(3−)]: CHEBI:58349; formula C21H25N7O17P3, charge -3; SMILES NC(=O)c1ccc[n+]([C@@H]2O[C@H](COP(=O)([O-])OP(=O)([O-])OC[C@H]3O[C@@H](n4cnc5c(N)ncnc54)[C@H](OP(=O)([O-])[O-])[C@@H]3O)[C@@H](O)[C@H]2O)c1
Right side:
- (E)-4-oxonon-2-enal: CHEBI:58972; formula C9H14O2, charge 0; SMILES CCCCCC(=O)/C=C/C=O
- NADPH [NADPH(4−)]: CHEBI:57783; formula C21H26N7O17P3, charge -4; SMILES NC(=O)C1=CN([C@@H]2O[C@H](COP(=O)([O-])OP(=O)([O-])OC[C@H]3O[C@@H](n4cnc5c(N)ncnc54)[C@H](OP(=O)([O-])[O-])[C@@H]3O)[C@@H](O)[C@H]2O)C=CC1
- H(+) [hydron]: CHEBI:15378; formula H, charge 1; SMILES [H+]
Reaction SMILES (left to right): CCCCCC(=O)/C=C/CO.NC(=O)C1=CC=C[N+]([C@@H]2O[C@H](COP(=O)([O-])OP(=O)([O-])OC[C@H]3O[C@@H](N4C=NC5=C4N=CN=C5N)[C@H](OP(=O)([O-])[O-])[C@@H]3O)[C@@H](O)[C@H]2O)=C1>>CCCCCC(=O)/C=C/C=O.NC(=O)C1=CN([C@@H]2O[C@H](COP(=O)([O-])OP(=O)([O-])OC[C@H]3O[C@@H](N4C=NC5=C4N=CN=C5N)[C@H](OP(=O)([O-])[O-])[C@@H]3O)[C@@H](O)[C@H]2O)C=CC1.[H+]
Status: approved, chemically balanced.

Enzymes curated in Swiss-Prot (5 proteins, 4 organisms):
- Homo sapiens (Human): AKR1B10, Aldo-keto reductase family 1 member B10 (O60218; physiological direction right-to-left; experimental; PMID:19013440); KCNAB2, Voltage-gated potassium channel subunit beta-2 (Q13303; physiological direction right-to-left; by similarity)
- Rattus norvegicus (Rat): Kcnab2, Voltage-gated potassium channel subunit beta-2 (P62483; physiological direction right-to-left; experimental; PMID:18672894)
- Bos taurus (Bovine): KCNAB2, Voltage-gated potassium channel subunit beta-2 (Q27955; physiological direction right-to-left; by similarity)
- Mus musculus (Mouse): Kcnab2, Voltage-gated potassium channel subunit beta-2 (P62482; physiological direction right-to-left; by similarity)

Literature: PMID:19013440

These participants make up RHEA:58432: (E)-4-oxonon-2-en-1-ol + NADP(+) = (E)-4-oxonon-2-enal + NADPH + H(+)
Gene Ontology function: GO:0008106 alcohol dehydrogenase (NADP+) activity
Specific form of: a medium-chain primary fatty alcohol + NADP(+) = a medium-chain fatty aldehyde + NADPH + H(+) (RHEA:58364)
